LPS lipid A biosynthesis in Corynebacterium jeikeium (strain K411)

Class: Bacterial outer membrane biogenesis

Member: Bifunctional protein GlmU, gene glmU (jk1492), UniProt Q4JU42, EC 2.7.7.23, 2.3.1.157
  alpha-D-glucosamine 1-phosphate + acetyl-CoA = N-acetyl-alpha-D-glucosamine 1-phosphate + CoA + H(+) [RHEA:13725]
  N-acetyl-alpha-D-glucosamine 1-phosphate + UTP + H(+) = UDP-N-acetyl-alpha-D-glucosamine + diphosphate [RHEA:13509]
  Cofactors: Mg(2+)
  Location: Cytoplasm
  Function: Catalyzes the last two sequential reactions in the de novo biosynthetic pathway for UDP-N-acetylglucosamine (UDP-GlcNAc). The C-terminal domain catalyzes the transfer of acetyl group from acetyl coenzyme A to glucosamine-1-phosphate (GlcN-1-P) to produce N-acetylglucosamine-1-phosphate (GlcNAc-1-P), which is converted into UDP-GlcNAc by the transfer of uridine 5-monophosphate (from uridine 5-triphosphate), a reaction catalyzed by the N-terminal domain.
  Evidence for the pathway: by sequence model
